Claudin-11 (gene CLDN11, UniProt O75508, HMDBP07595, locus 3q26.2-q26.3); also called Oligodendrocyte-specific protein

Organism: Homo sapiens
Location: Cell membrane; Multi-pass membrane protein; Cell junction; tight junction
General function: Involved in structural molecule activity
Specific function: Plays a major role in tight junction-specific obliteration of the intercellular space, through calcium- independent cell-adhesion activity
Domains: PMP22_Claudin (PF00822)

Associated metabolites
Calcium

Gene Ontology
Component: cell part; membrane; membrane part; plasma membrane part; cell junction; cell-cell junction; occluding junction; tight junction
Function: structural molecule activity

References
PMID 14702039, PMID 15489334, PMID 10700007